S-adenosyl-L-methionine:(2R,3R,5S,6R)-6-(methyl)-2-(S-pantetheinyl)-carbapenam-3-carboxylate 6-C-methyltransferase
KEGG reaction R13358

Equation:
(2R,3R,5S,6R)-6-(Methyl)-2-(S-pantetheinyl)-carbapenam-3-carboxylate + 2 S-Adenosyl-L-methionine + Reduced acceptor <=> (2R,3R,5S,6R)-6-(Ethyl)-2-(S-pantetheinyl)-carbapenam-3-carboxylate + S-Adenosyl-L-homocysteine + 5'-Deoxyadenosine + L-Methionine + Acceptor

Compounds:
  S-Adenosyl-L-methionine (C00019, C15H22N6O5S)
  S-Adenosyl-L-homocysteine (C00021, C14H20N6O5S)
  Acceptor (C00028)
  Reduced acceptor (C00030)
  L-Methionine (C00073, C5H11NO2S)
  5'-Deoxyadenosine (C05198, C10H13N5O3)
  (2R,3R,5S,6R)-6-(Methyl)-2-(S-pantetheinyl)-carbapenam-3-carboxylate (C22947, C19H31N3O7S)
  (2R,3R,5S,6R)-6-(Ethyl)-2-(S-pantetheinyl)-carbapenam-3-carboxylate (C22948, C20H33N3O7S)

Substrate-product pairs:
  (2R,3R,5S,6R)-6-(Methyl)-2-(S-pantetheinyl)-carbapenam-3-carboxylate / (2R,3R,5S,6R)-6-(Ethyl)-2-(S-pantetheinyl)-carbapenam-3-carboxylate (RC03266)

Pathways:
  Carbapenem biosynthesis (map00332)
  Biosynthesis of secondary metabolites (map01110)

Enzymes:
  2-(S-pantetheinyl)-carbapenam-3-carboxylate methyltransferase (EC 2.1.1.394)

Orthologs:
  2-(S-pantetheinyl)-carbapenam-3-carboxylate methyltransferase (thnK, K18537)

Comment:
  three-step reaction (see R13182+R13415+R13183)
